Protein lipoylation via endogenous pathway in Xanthomonas citri pv. citri (strain 306)

Class: Protein modification

Sub-pathway: protein N(6)-(lipoyl)lysine from octanoyl-[acyl-carrier-protein]
Step 1 of 2: Octanoyltransferase, gene lipB (XAC0667), UniProt Q8PPL9, EC 2.3.1.181
  octanoyl-[ACP] + L-lysyl-[protein] = N(6)-octanoyl-L-lysyl-[protein] + holo-[ACP] + H(+) [RHEA:17665]
  Location: Cytoplasm
  Function: Catalyzes the transfer of endogenously produced octanoic acid from octanoyl-acyl-carrier-protein onto the lipoyl domains of lipoate-dependent enzymes. Lipoyl-ACP can also act as a substrate although octanoyl-ACP is likely to be the physiological substrate.
  Evidence for the pathway: by sequence model
Step 2 of 2: Lipoyl synthase, gene lipA (XAC0668), UniProt Q8PPL8, EC 2.8.1.8
  [[Fe-S] cluster scaffold protein carrying a second [4Fe-4S](2+) cluster] + N(6)-octanoyl-L-lysyl-[protein] + 2 oxidized [2Fe-2S]-[ferredoxin] + 2 S-adenosyl-L-methionine + 4 H(+) = [[Fe-S] cluster scaffold protein] + N(6)-[(R)-dihydrolipoyl]-L-lysyl-[protein] + 4 Fe(3+) + 2 hydrogen sulfide + 2 5'-deoxyadenosine + 2 L-methionine + 2 reduced [2Fe-2S]-[ferredoxin] [RHEA:16585]
  Cofactors: [4Fe-4S] cluster
  Location: Cytoplasm
  Function: Catalyzes the radical-mediated insertion of two sulfur atoms into the C-6 and C-8 positions of the octanoyl moiety bound to the lipoyl domains of lipoate-dependent enzymes, thereby converting the octanoylated domains into lipoylated derivatives.
  Evidence for the pathway: by sequence model
